EC 2.7.1.172: protein-ribulosamine 3-kinase

Reaction catalysed:
- N(6)-D-ribulosyl-L-lysyl-[protein] + ATP = N(6)-(3-O-phospho-D-ribulosyl)-L-lysyl-[protein] + ADP + H(+)
Other names: FN3K-related protein; ribulosamine/erythrulosamine 3-kinase; ribulosamine 3-kinase
Comments:
- This enzyme plays a role in freeing proteins from ribulosamines or psicosamines, which might arise from the reaction of amines with glucose and/or glycolytic intermediates.
- This role is shared by EC 2.7.1.171, which has, in addition, the unique capacity to phosphorylate fructosamines.
- The plant enzyme also phosphorylates [protein]-N(6)-D-erythrulosyl-L-lysine.
- No activity with [protein]-N(6)-D-fructosyl-L-lysine.
Class: Transferases (EC 2.-.-.-) > Transferring phosphorus-containing groups (EC 2.7.-.-) > Phosphotransferases with an alcohol group as acceptor (EC 2.7.1.-)
Rhea reactions: N(6)-D-ribulosyl-L-lysyl-[protein] + ATP = N(6)-(3-O-phospho-D-ribulosyl)-L-lysyl-[protein] + ADP + H(+) (RHEA:48432); N(6)-(D-psicosyl)-L-lysyl-[protein] + ATP = N(6)-(3-O-phospho-D-psicosyl)-L-lysyl-[protein] + ADP + H(+) (RHEA:61392); N(6)-(D-erythrulosyl)-L-lysyl-[protein] + ATP = N(6)-(3-O-phospho-D-erythrulosyl)-L-lysyl-[protein] + ADP + H(+) (RHEA:61396)

Swiss-Prot proteins (7 in 5 organisms):
- Arabidopsis thaliana (Mouse-ear cress): At3g61080 (Q9LEW8)
- Homo sapiens (Human): FN3K (Q9H479), FN3KRP (Q9HA64)
- Mus musculus (Mouse): Fn3k (Q9ER35), Fn3krp (Q8K274)
- Oryza sativa subsp. indica (Rice): OsI_09747 (A2XBT1)
- Oryza sativa subsp. japonica (Rice): Os03g0117800 (Q10SM2)
